Caption: Sensor selector design and pathway optimization through toggled selection. (A) Sensor selector genetic architecture. (B) Methods for tuning sensor selectors to reduce escape rate and shift operational range. Escape rate is reduced by (i) adding a degradation tag, (ii) mutating the RBS of the selector, (iii) including multiple orthogonal selectors, or (iv) including an additional copy of the sensor. Activating an exporter shifts the sensor selector operational range. (C) Toggled selection protocol for biosynthetic pathway optimization through multiple rounds of evolution. Negative selection eliminates cheaters; subsequent positive selection identifies higher-producing clones from a diverse library.
Paper: Evolution-guided optimization of biosynthetic pathways. Srivatsan Raman, et al. Proc Natl Acad Sci U S A. 2014 Dec 16;111(50):17803-17808. PMC4273373, F1
Pathway figure: Sensor selector design and pathway optimization through toggled selection
